One subsystem of Published model iRS1563, a genome-scale metabolic model of Zea mays: 5 reactions and 7 genes.
The model file names no subsystems; reactions are grouped by the subsystem or pathway that their identifiers have in BiGG, VMH, KEGG or MetaCyc, so a group may be only a fragment of its pathway.

reaction | equation | compartment | EC | gene rule | PMID
2-Dehydro-3-deoxy-D-octonate-8-phosphate D-arabinose-5-phosphate-lyase (pyruvate-phosphorylating) | Orthophosphate + 3-Deoxy-D-manno-octulosonate 8-phosphate → H2O + Phosphoenolpyruvate + D-Arabinose 5-phosphate | cytoplasm | - | LOC100274365 | -
3-Deoxy-D-manno-octulosonate-8-phosphate 8-phosphohydrolase | H2O + 3-Deoxy-D-manno-octulosonate 8-phosphate ⇌ Orthophosphate + 3-Deoxy-D-manno-octulosonate | cytoplasm | - | LOC100273486 | -
CTP:3-deoxy-D-manno-octulosonate cytidylyltransferase | CTP + 3-Deoxy-D-manno-octulosonate → Diphosphate + CMP-3-deoxy-D-manno-octulosonate | cytoplasm | - | LOC542463 or LOC542463 | -
UDP-2,3-bis(3-hydroxytetradecanoyl)-beta-D-glucosamine:2,3-bis-(3- hydroxytetradecanoyl)-beta-D-glucosaminyl-1-phosphate | UDP-2,3-bis(3-hydroxytetradecanoyl)glucosamine + 2,3-Bis(3-hydroxytetradecanoyl)-beta-D-glucosaminyl 1-phosphate ⇌ UDP + H+ + 2,3,2',3'-Tetrakis(3-hydroxytetradecanoyl)-D-glucosaminyl-1,6-beta- | cytoplasm | - | LOC100281352 | -
D-glycero-D-manno-hepose 1-phosphate adenyltransferase | ATP + D-glycero-D-manno-Heptose 1-phosphate ⇌ Diphosphate + ADP-D-glycero-D-manno-heptose | cytoplasm | - | LOC100217258 or LOC100283276 or LOC100283950 | -

Subsystem: Lipopolysaccharide biosynthesis